LCAT (Homo sapiens): relations recorded in Comparative Toxicogenomics Database
This database curates links between chemicals and genes. Its gene-to-gene pairs are inferred by rule, often only because both genes are linked to the same chemical, so the cited papers may not show a direct effect.

LCAT catalyses a step that follows the step catalysed by ABCA1 [PMID 4847537, 10655069, 11435418, 11966470, 12600718, 15983222 and 2 more]; ABCG5 [PMID 4847537, 15696852]; ABCG8 [PMID 4847537, 15696852]; AGER [PMID 4847537, 20372816]; APOA1 [PMID 4847537, 15983222, 19797938, 23041272, 25204422]; CAV3 [PMID 4847537, 19221014]; CETP [PMID 4847537]; CYP27A1 [PMID 7744831, 8443234, 8496670, 9215552, 9660774, 11408283 and 7 more]; CYP7A1 [PMID 4847537, 30709899]; DHCR24 [PMID 4847537, 23042211]; DHCR7 [PMID 4847537, 16446309]; FGF19 [PMID 4847537, 30996006]; HMGCR [PMID 4847537]; IRS1 [PMID 4847537, 10591678]; LDLR [PMID 4847537, 12477733, 16477808]; MIR125A [PMID 4847537, 33952798]; MSR1 [PMID 4847537, 20372816]; MVK [PMID 4847537, 12477733]; NR1H4 [PMID 4847537, 30996006]; PLD2 [PMID 4847537, 16118212]; PON1 [PMID 4847537, 16229851, 16331452]; PPARG [PMID 4847537, 12044893, 16946405, 20372816]; SRC [PMID 4847537, 30996006]; SREBF2 [PMID 4847537, 16946405, 28057006, 33677747]; UBE2I [PMID 4847537, 33677747].
LCAT catalyses a step that follows the step catalysed by VDR [PMID 4847537, 25498546].
LCAT changes the state of CASP3 [PMID 4847537].
LCAT controls consumption of 1,2-diacyl-sn-glycero-3-phosphocholine(1+) [PMID 4847537, 11435418, 11966470]; 27-Hydroxycholesterol [PMID 7744831]; cholesterol [PMID 4335615, 4340992, 4847537, 9829992, 11435418, 11966470].
LCAT controls production of cholesteryl ester [PMID 4335615, 4340992, 4847537, 9829992, 11435418, 11966470].
LCAT is affected by 4-hydroxynon-2-enal [PMID 12419474]; 5-aza-2'-deoxycytidine [PMID 23300844]; Copper [PMID 7751820]; N(alpha)-methyl-L-tryptophan [PMID 31054353]; acrylamide [PMID 32763439]; aflatoxin B1 [PMID 19770486, 27153756]; aristolochic acid A [PMID 33212167]; benzo[a]pyrene [PMID 19770486, 26238291]; benzo[a]pyrene diol epoxide I [PMID 20382639]; bisphenol A [PMID 30903817, 31601247]; cadmium atom [PMID 35301059]; cisplatin [PMID 23300844]; copper(II) sulfate [PMID 19549813]; cyclosporin A [PMID 25562108, 27989131, 32253466]; dichlorine [PMID 33861588]; dichlorvos [PMID 4847537]; dioleoyl phosphatidylcholine; ethyl methanesulfonate [PMID 23649840]; fenitrothion [PMID 4847537]; formaldehyde [PMID 23649840]; fulvestrant [PMID 31601247]; hydrogen peroxide [PMID 12419474, 33861588]; lipid [PMID 33861588]; methyl methanesulfonate [PMID 23649840]; methylmercury chloride [PMID 28001369].
LCAT is affected by nevirapine [PMID 19667106]; niclosamide [PMID 28284560]; obeticholic acid [PMID 27939613]; paracetamol [PMID 21420995, 33387578]; parathion-methyl [PMID 4847537]; polychlorobiphenyl [PMID 21334430]; quercetin [PMID 21632981]; silicon dioxide [PMID 25351596]; sodium chloride [PMID 33861588]; sunitinib [PMID 31533062]; tert-butyl hydroperoxide [PMID 12419474]; tris(2-butoxyethyl) phosphate [PMID 29024780]; tunicamycin [PMID 22378314]; urethane [PMID 28818685]; valproic acid [PMID 29154799, 29501571].